Pathway figure: PD1/PD-L1 pathway
Paper: Prognostic and Predictive Biomarkers in the Era of Immunotherapy for Lung Cancer. Lucile Pabst, et al. Int J Mol Sci. 2023 Apr;24(8). PMC10145126, F1
Possible Homo sapiens genes, matched automatically to the figure's text: TRBV20OR9-2, TRA, TRB, TRD, TRG, EPHB2, MAPK1, MAPK3, MAPK11, MAPK12, MAPK13, MAPK14, MAPK8, MAPK9, MAPK10, KRAS, HRAS, NRAS, AKT1, AKT2, AKT3, PIK3CA, PIK3CB, PIK3CD, PIK3CG, PIK3R3, PIK3R4, PIK3R5, PIK3R6, PIK3R1, PIK3R2, PTEN, PDCD1, RPL17, NFATC1, NFATC2, NFATC3, NFATC4, NFAT5, NFKB1, CD274, PDCD1LG2, PTPN11, BATF

Caption: PD1/PD-L1 pathway. PD-1/PD-L1 interaction leads to phosphorylation of ITIM and ITSIM patterns, resulting in the recruitment of a phosphatase (SHP-2). SHP-2 will therefore dephosphorylate several key kinases in the TCR signaling pathway, in particular Ras and phosphoinositide 3-kinase (PI3K). It results in a decrease of transcription factors such as the nuclear factor of activated T cells (NFAT) and nuclear factor-κB (NF-κB), which play an important role in LT activation, proliferation, survival, and effector functions. Furthermore, LT functions can be inhibited by an increased expression of BATF (basic leucine zipper ATF-like), a transcription factor. Antibodies against PD-1 and PD-L1 stop the inhibitor signal and restore T-cell function against tumor.
